One subsystem of rhto, a genome-scale metabolic model of Rhodotorula toruloides: 1 reaction and 2 genes.

reaction | equation | compartment | EC | gene rule | PMID
hydrogen peroxide reductase (thioredoxin) | hydrogen peroxide + TRX1 => 2 H2O + TRX1 disulphide | peroxisome | 1.11.1.15 | RHTO_03771 and RHTO_06286 | -

Subsystem: Sulfur relay system